MNXR164645: alkyl sulfatase

Reaction: 2-oxoglutarate + octyl sulfate + O2 = CO2 + H(+) + succinate + octanal + sulfate
Mass and charge balanced.
Compounds:
- 2-oxoglutarate (MNXM1368744; chebi:16810), C5H4O5, charge -2, SMILES O=C([O-])CCC(=O)C(=O)[O-]
- octyl sulfate (MNXM158593; chebi:83021), C8H17O4S, charge -1, SMILES CCCCCCCCOS(=O)(=O)[O-]
- O2 (MNXM735438; chebi:15379), O2, charge 0, SMILES O=O
- CO2 (MNXM13; chebi:16526), CO2, charge 0, SMILES O=C=O
- H(+) (MNXM1; mnx:PROTON), H, charge 1, SMILES [H+]
- succinate (MNXM25; chebi:30031), C4H4O4, charge -2, SMILES O=C([O-])CCC(=O)[O-]
- octanal (MNXM2705; chebi:17935), C8H16O, charge 0, SMILES CCCCCCCC=O
- sulfate (MNXM58; chebi:16189), O4S, charge -2, SMILES O=S(=O)([O-])[O-]
EC numbers: 1.14.11.77 (alkyl sulfatase)

The same reaction in each source database:
- MetaCyc RXN-20185: octyl sulfate + dioxygen + 2-oxoglutarate => 1-octanal + succinate + CO2 + sulfate + H+
- Rhea 65736: octyl sulfate + 2-oxoglutarate + O2 = octanal + sulfate + succinate + CO2 + H(+)
